A compound

Properties
Formula: CH3ClHg
Exact mass: 251.9630
Mol weight: 251.08

This compound is Methylmercury chloride.
KEGG compound C11146

Cross-references
CAS: 115-09-3
PubChem: 13328
ChEBI: 28216
J-GLOBAL: J36.824E
